Organism: Actinobacillus succinogenes (strain ATCC 55618 / DSM 22257 / CCUG 43843 / 130Z)

Sub-pathway: D-xylulose 5-phosphate from L-arabinose (bacterial route)
Step 1 of 3: L-arabinose isomerase, gene araA (Asuc_0494), UniProt A6VLM2, EC 5.3.1.4
  beta-L-arabinopyranose = L-ribulose [RHEA:14821]
  Cofactors: Mn(2+)
  Evidence for the pathway: by sequence model

Pathway: L-arabinose degradation via L-ribulose (carbohydrate degradation) in Actinobacillus succinogenes (strain ATCC 55618 / DSM 22257 / CCUG 43843 / 130Z).
